Guk1 (MGI:MGI:95871)
Organism: Mus musculus
Type: Gene Ontology causal activity model

Annotated activities:
- Guk1 has GMP kinase activity [PMID 8663313]